# gentisate:oxygen 1,2-oxidoreductase (decyclizing)
KEGG reaction R02656

Equation
2,5-Dihydroxybenzoate + Oxygen <=> Maleylpyruvate

Compounds
  Oxygen (C00007, O2)
  2,5-Dihydroxybenzoate (C00628, C7H6O4)
  Maleylpyruvate (C02167, C7H6O6)

Substrate-product pairs
  2,5-Dihydroxybenzoate / Maleylpyruvate (RC00764)

Pathways
  Tyrosine metabolism (map00350)
  Metabolic pathways (map01100)
  Microbial metabolism in diverse environments (map01120)

Enzymes
  1.99.2.5 Transferred to (EC 1.13.11.4)

Orthologs
  gentisate 1,2-dioxygenase (K00450)

Cross-references
  RHEA: 18240
